Mir3473c (MGI:MGI:4950389)
GO-CAM causal activity model. Organism: Mus musculus.

Annotated activities:
- Mir3473c acts causally upstream of or within cellular response to mechanical stimulus [PMID 25959411]